Pathway figure: ER stress-induced signaling pathways that mediate autophagy
Paper: Regulation of ER stress-induced macroautophagy by protein kinase C. Kenjiro Sakaki, et al. Autophagy. ;4(6):841-843. PMC2770887, F1
Possible Homo sapiens genes, matched automatically to the figure's text: EIF2D, ATG12, MTOR, ATG5

Caption: ER stress-induced signaling pathways that mediate autophagy. During induction of autophagy, the ubiquitin-like modification complexes of ATG12 and ATG8 (LC3) play critical roles in the dynamic changes in membranes that coalesce to form autophagosomes. These two ubiquitin-like proteins are targeted to the membrane through interaction with ATG5 and ATG16, or lipidation with phosphatidyle-thanolamine (PE), respectively. The ATG5—ATG12-ATG16 complex promotes conversion of LC3-I (cytosolic soluble form) to LC3-II (membranous lipidated form). In response to ER stress, PERK-mediated phosphorylation of eIF2α induces transcription of ATG12.5 In addition, ER stress-induced activation of the IRE1-JNK pathway is required for recruitment of LC3-II to the autophagosome. Our results show that PKCθ activation is also critical for ER stress-induced autophagy. ER stress induces Ca2+ release from the ER that is required to increase PKCθ phosphorylation. The phosphorylated form of PKCθ is targeted to LC3-II-containing punctate membranes in the cytosol. As PKCθ is a member of the novel PKC family, it is unlikely that Ca2+ directly activates PKCθ. It is also proposed that Ca2+ release from the ER stimulates a CaMKK/AMPK-dependent pathway that inhibits mTORC1 to induce autophagy.
